MNXR149987: R07566

Reaction: Phoenicoxanthin (MNXM3530) = 3'-hydroxyechinenone (MNXM734802)
Not balanced or not checked.

The same reaction in each source database:
- ModelSEED rxn07397 (R07566): 3-Hydroxyechinenone = Adonirubin
